Participants:
- (24R)-24,25-dihydroxycucurbitadienol: CHEBI:229950; formula C30H52O3, charge 0; SMILES C[C@H](CC[C@@H](O)C(C)(C)O)[C@H]1CC[C@@]2(C)[C@@H]3CC=C4[C@@H](CC[C@H](O)C4(C)C)[C@]3(C)CC[C@]12C
- reduced [NADPH--hemoprotein reductase]: GENERIC:11964; reactive part FMNH2 (CHEBI:57618)
- O2 [dioxygen]: CHEBI:15379; formula O2, charge 0; SMILES O=O
- mogrol: CHEBI:138974; formula C30H52O4, charge 0; SMILES C[C@H](CC[C@@H](O)C(C)(C)O)[C@H]1CC[C@@]2(C)[C@@H]3CC=C4[C@@H](CC[C@H](O)C4(C)C)[C@]3(C)[C@H](O)C[C@]12C
- oxidized [NADPH--hemoprotein reductase]: GENERIC:11965; reactive part FMN (CHEBI:58210)
- H2O [water]: CHEBI:15377; formula H2O, charge 0; SMILES O
- H(+) [hydron]: CHEBI:15378; formula H, charge 1; SMILES [H+]
Reaction SMILES (left to right): [H][C@@]12C/C=C3/C(C)(C)[C@@H](O)CC[C@@]3([H])[C@]1(C)CC[C@@]1(C)[C@@]2(C)CC[C@]1([H])[C@H](C)CC[C@@H](O)C(C)(C)O.CC1=C(C)C=C2C(=C1)NC1=C(NC(=O)NC1=O)N2C[C@H](O)[C@H](O)[C@H](O)COP(=O)([O-])[O-].O=O>>[H][C@@]12C/C=C3/C(C)(C)[C@@H](O)CC[C@@]3([H])[C@]1(C)[C@H](O)C[C@@]1(C)[C@@]2(C)CC[C@]1([H])[C@H](C)CC[C@@H](O)C(C)(C)O.CC1=C(C)C=C2C(=C1)/N=C1/C(=O)[N-]C(=O)N=C1N2C[C@H](O)[C@H](O)[C@H](O)COP(=O)([O-])[O-].[H]O[H].[H+]
Status: approved, chemically balanced.

Enzymes curated in Swiss-Prot (1 proteins, 1 organisms):
- Siraitia grosvenorii (Monk's fruit) (Momordica grosvenorii): CYP87D18, Cucurbitadienol 11-hydroxylase (K7NBR2; physiological direction left-to-right; experimental; PMID:26903528)

Literature: PMID:27821754

These participants make up RHEA:81859: (24R)-24,25-dihydroxycucurbitadienol + reduced [NADPH--hemoprotein reductase] + O2 = mogrol + oxidized [NADPH--hemoprotein reductase] + H2O + H(+)
